# The Mammalian Reovirus Pre-forming Peptide, Mu-1 (Mu-1) Family (TC 1.A.60)

Transporter Classification Database family. Class 1: Channels/Pores; subclass 1.A: α-Type Channels.

During cell entry, reovirus particles with a diameter of 70-80 nm must penetrate the cellular membrane to access the cytoplasm. The mechanism of penetration, without benefit of membrane fusion, is poorly characterized for nonenveloped animal viruses. Lysis of RBCs is an in vitro assay for the membrane perforation activity of reovirus. Reovirus-induced lysis of RBCs occurs osmotically, after formation of small size-selective lesions or 'pores.' Consistent results were obtained by monitoring leakage of fluorophore-tagged dextrans from the interior of resealed RBC ghosts.

The mechanism of penetration involves pore formation via protein A1 following proteolysis (Agosto et al., 2006). Osmotic-protection experiments using polyethylene glycols and dextrans of different sizes revealed that reovirus-induced lysis of RBCs occurs after formation of small size-selective pores. Whole virus particles, as well as the myristoylated fragment, µ1N, that is released from particles, are recruited to RBC membrane-forming pores. Formation of small pores by µ1N thus occurs in discrete steps as part of the reovirus membrane-penetration pathway (Agosto et al., 2006).

While the parent protein, µ1, is 708aas long with a hydrophobic N-terminus, the 41aa (5000 Da) pore-forming N-terminally myristoylated peptide is derived from the N-terminus of µ1. The pore formed by µ1N is ~4-6nm in diameter and allows passage of the double stranded RNA genome of reovirus (present in ~20 short pieces) into the cell cytoplasm. µ1 is a wound trimer with ~200 copies/virion. µ1N and myristoylation are required for pore formation and membrane penetration. The pore forms first, and viral particle association follows. Thus, the oligomeric µ1N may be the docking site for the viral particle (M. Nibert, personal communication).

Noneveloped animal viruses must disrupt or perforate a cell membrane during entry. Work with reoviruses have shown formation of size-slective pores in RBC membranes in concert with structural changes in capsid protein mu1. Ivanovic et al. (2008) demonstrated that mu1 fragments released from reovirus particles are sufficient for pore formation. Both myristoylated N-terminal fragment mu1N and C-terminal fragment φ are released from particles. Both also associate with RBC membranes and contribute to pore formation in the absence of particles, but mu1N has the primary and sufficient role. Particles with a mutant form of mu1, unable to release mu1N or form pores, lack the ability to associate with membranes. They are, however, recruited by pores preformed with peptides released from wild-type particles or with synthetic mu1N. These facts suggest that docking to membrane pores by virus particles may be a next step in membrane penetration after pore formation by released peptides.

The transport reaction catalyzed by Mu-1 is:

ions and small molecules (out) ions and small molecules (in).